# The Plasmolipin (Plasmolipin) Family (TC 1.A.64)

Transporter Classification Database family. Class 1: Channels/Pores; subclass 1.A: α-Type Channels. Superfamily: Tetraspan Junctional Complex Protein or MARVEL (4JC) Superfamily.

Plasmolipin (PLLP) is an 18-kDa proteolipid or lipoprotein found in kidney and brain, where it is restricted to the apical surface of tubular epithelial cells and to mammalian myelinated tracts, respectively. This protein is made during sciatic nerve development and regeneration in the rat. It has 182 aas and 4 TMSs (Fischer and Sapirstein, 1994). Addition of plasmolipin to lipid bilayers induces the formation of ion channels, which are voltage-dependent and K+-selective (Tosteson and Sapirstein, 1981). PLLP functions in myelin biogenesis through organization of myelin liquid-ordered membranes in the Golgi complex (Yaffe et al. 2015).

Plasmolipin has many homologues. These are referred to as CKLF-like MARVEL transmembrane domain containing protein, chemokine-like factor and T-cell differentiation marker (Mitsugumin and Synaptogyrin). Most are about 180 - 210 residues, but several are about twice as large with 8 TMSs and an internal repeat (e.g., the myeloid-associated differentiation marker of humans (MAL or MYADM; Q96S97) or the rat (EAL84950). Synthesis of these proteins is induced by retinoic acid (Cui et al., 2001).

Plasmolipin localizes to and recycles between the plasma membrane and the Golgi complex. In the Golgi complex, it forms oligomers which block Golgi to plasma membrane transport of the secretory vesicular stomatitis virus G protein (VSVG) (Yaffe et al. 2015). Homologues, CMTM2A and 2B, (TC# 1.A.64.5.6 and 5.7, respectively) are required for male fertility (Fujihara et al. 2018).

The transport reaction that occurs with plasmolipin in artificial membranes is:

Ions (in) Ions (out)